Pathway figure: Signalling cascades of the LPS pathway and reported sites of IL-10 intervention
Paper: Interleukin-10 suppression of myeloid cell activation — a continuing puzzle. Lynn M Williams, et al. Immunology. 2004 Nov;113(3):281-292. PMC1782589, Figure 2
Candidate Homo sapiens genes, from OCR of the figure and alias matching: CD14, LYN, RAF1, GSK3B, MAPKAPK2

Caption: Signalling cascades of the LPS pathway and reported sites of IL-10 intervention. LPS activates numerous signalling cascades that are critical for the production of cytokines by macrophages. The two dominant pathways of cytokine production, the NF-κB and the p38 MAPK pathway have both been cited as being inhibited by IL-10. The NF-κB pathway has been suggested to be regulated at several levels, with IL-10 inhibiting the activation of IKK and thereby the degradation of IκB by the proteosome and also preventing the binding of the NF-κB subunits to its binding motif. Other reports have suggested IL-10 prevents translation in murine systems by inhibiting p38-MAPK. In addition 3′ UTR of the TNF-α gene was found to be critical to IL-10 activity. With the exception of JNK, the other pathways activated by LPS have also demonstrated sensitivity to the effects of IL-10. *, Suggested site of IL-10 inhibition.
